# BLA_0357 regulon

Organism: Bifidobacterium longum subsp. infantis ATCC 15697
Source: RegPrecise 3
Regulator type: Transcription factor
Size: 2 genes in 1 operons
Method: comparative genomics reconstruction; positions are relative to the first gene's start codon

Regulated operons:
Operon BLA_0357-glgX
  Sites: TTTTTTAAAGTAAGTTTTCAAAA at -182 (score 6.3); TTCTAGAAAATTGATTTAAAAAA at -140 (score 5.8)
  BLA_0357 (Blon_2242): Transcriptional regulator, ROK family
  glgX (Blon_2243): Glycogen debranching enzyme (EC 3.2.1.-)

Biological process: Galactooligosaccharide utilization
Regulator family: ROK
Regulator locus tag: Blon_2242
Regulog: BLA_0357 - Bifidobacteriaceae
